Organism: Chloroflexia
Source: RegPrecise 3
Regulator type: Transcription factor
Regulation mode: repressor
Genomes: Herpetosiphon aurantiacus ATCC 23779 (8 genes); Chloroflexus aggregans DSM 9485 (6 genes); Roseiflexus sp. RS-1 (7 genes); Roseiflexus castenholzii DSM 13941 (7 genes); Chloroflexus sp. Y-400-fl (5 genes)
Most common sites: TTAGTGACCTCTTGACAATAT, ATAGAGTAACATTGACACTAA, ATAGTGTAAAAATGACACTAA, TTAGTGTATTATAGACACTAA, TTAGTGTGATATTGACAAAAA, TTGGTGTCATATTGACTATTA

Regulated gene orthologs, most conserved first:
- nadB (L-aspartate oxidase (EC 1.4.3.16)): 5 of 5 genomes (Haur_2309, Cagg_1773, RoseRS_0437, Rcas_1003, Chy400_1522)
- nadA (Quinolinate synthetase (EC 4.1.99.-)): 5 of 5 genomes (Haur_1289, Cagg_1772, RoseRS_0438, Rcas_1004, Chy400_1521)
- nrtR (Nudix-related transcriptional regulator NrtR): 5 of 5 genomes (Haur_4290, Cagg_0305, RoseRS_0145, Rcas_0387, Chy400_3450)
- pncA (Nicotinamidase (EC 3.5.1.19)): 5 of 5 genomes (Haur_4288, Cagg_0030, RoseRS_0144, Rcas_0388, Chy400_4233)
- nadC (Quinolinate phosphoribosyltransferase (EC 2.4.2.19)): 4 of 5 genomes (Haur_3382, Cagg_1774, RoseRS_0439, Rcas_1005)
- pncB (Nicotinate phosphoribosyltransferase (EC 2.4.2.11)): 3 of 5 genomes (Haur_3381, Cagg_0100, Chy400_0205)
- nadE (NAD synthetase (EC 6.3.1.5)): 3 of 5 genomes (Haur_4289, RoseRS_2679, Rcas_2204)
- nadD (Nicotinate-nucleotide adenylyltransferase (EC 2.7.7.18)): 1 of 5 genomes (Haur_2310)

Regulog: NrtR - Chloroflexia
Biological process: NAD biosynthesis
Effector: Adenosine diphosphate ribose
Regulator family: NrtR
